MNXR175880: RXN-10990.c

Reaction: norspermidine-2,3-dihydroxybenzoate + an apo-[VibB aryl-carrier protein] + H2O = O-[S-2,3-dihydroxybenzoylpantetheine-4'-phosphoryl]-L-serine residue + norspermidine
Not balanced or not checked.
Compounds:
- norspermidine-2,3-dihydroxybenzoate (MNXM12484; metacycM:CPD-11950), C13H23N3O3, charge 2, SMILES [NH3+]CCC[NH2+]CCCNC(=O)C1=C(O)C(O)=CC=C1
- an apo-[VibB aryl-carrier protein] (MNXM9232; metacycM:VibB), C3H5NO2*2, charge 0, SMILES [*]N[C@@H](CO)C([*])=O
- H2O (WATER; mnx:WATER), H2O, charge 0, SMILES [H]O[H]
- O-[S-2,3-dihydroxybenzoylpantetheine-4'-phosphoryl]-L-serine residue (MNXM163537; chebi:90610), C21H29N3O11PS*2, charge -1, SMILES [*]N[C@@H](COP(=O)([O-])OCC(C)(C)[C@@H](O)C(=O)NCCC(=O)NCCSC(=O)C1=C(O)C(O)=CC=C1)C([*])=O
- norspermidine (MNXM2217; chebi:57920), C6H20N3, charge 3, SMILES [NH3+]CCC[NH2+]CCC[NH3+]

The same reaction in each source database:
- ModelSEED rxn21289 (RXN-10990.c): Bis(3-aminopropyl)amine + 2,3-dihydroxybenzoate-VibB = H2O + DHB-NSPD + VibB
